A biochemical reaction

[Equation]
ATP + dCMP <=> ADP + dCDP

[Compounds]
  ATP (C00002, C10H16N5O13P3)
  ADP (C00008, C10H15N5O10P2)
  dCMP (C00239, C9H14N3O7P)
  dCDP (C00705, C9H15N3O10P2)

[Substrate-product pairs]
  ATP / ADP (RC00002)
  dCMP / dCDP (RC00002)

[Pathways]
  Pyrimidine metabolism (map00240)
  Metabolic pathways (map01100)
  Nucleotide metabolism (map01232)

This reaction is ATP:dCMP phosphotransferase.
KEGG reaction R01665

[Enzymes]
  UMP/CMP kinase (EC 2.7.4.14)
  (d)CMP kinase (EC 2.7.4.25)

[Orthologs]
  CMP/dCMP kinase (cmk, K00945): E. coli cmk
  pantoate ligase / CMP/dCMP kinase (panC-cmk, K13799)
  UMP-CMP kinase (CMPK1, UMPK, K13800): human CMPK1; budding yeast URA6; Arabidopsis AT3G60180, AT4G25280, PYR6
  UMP-CMP kinase 2, mitochondrial (CMPK2, K13809): human CMPK2

[Cross-references]
  RHEA: 25097
